Organism: Rhizobium leguminosarum bv. trifolii (strain WSM2304)

Member: Ureidoglycolate lyase, gene allA (Rleg2_2885), UniProt B5ZZ10, EC 4.3.2.3
  (S)-ureidoglycolate = urea + glyoxylate [RHEA:11304]
  Cofactors: Ni(2+)
  Evidence for the pathway: by sequence model

Pathway: (S)-allantoin degradation (nitrogen metabolism) in Rhizobium leguminosarum bv. trifolii (strain WSM2304).
